Pathway figure: The chemosensory two-component pathway of E
Paper: THE TWO-COMPONENT SIGNALING PATHWAY OF BACTERIAL CHEMOTAXIS: A Molecular View of Signal Transduction by Receptors, Kinases, and Adaptation Enzymes. Joseph J. Falke, et al. Annu Rev Cell Dev Biol. ;13:457-512. PMC2899694, F4

Caption: The chemosensory two-component pathway of E. coli and S. typhimurium. Arrows indicate the action of one component on another. Attractants and repellents in the periplasm bind to specific transmembrane receptors or to soluble binding proteins that in turn bind to transmembrane receptors. The transmembrane receptors are coupled by a scaffolding protein (CheW) to a cytoplasmic histidine kinase (CheA), which in turn regulates two response regulators (CheB and CheY). Phosphorylation of CheB modulates the adaptation system in which CheR methylates specific regulatory glutamate side chains on the cytoplasmic surface of the receptor, whereas phospho-CheB hydrolyzes these modifications. The steady state level of receptor methylation provided by the opposing CheR and CheB reactions enables the pathway to adapt to background stimuli and also provides a simple chemical memory. Phosphorylation of CheY modulates the rotary flagellar motor as phospho-CheY docks to the motor switch apparatus, thereby controlling the direction of motor rotation and the swimming behavior of the cell. Although CheY can catalyze its own dephosphorylation, the rate of phospho-signal inactivation is enhanced by a phosphatase activity (CheZ) (see text for references).
